Organism: Homo sapiens

Ligands in cell-cell communication lists:
SPP1 (Osteopontin): listed by Baccin 2019 (via LIANA), CellChatDB (via LIANA), CellChatDB v2, CellPhoneDB (via LIANA), Cellinker (via LIANA), ICELLNET (via LIANA), LIANA consensus; SPP1 signalling; secreted signaling; PMID 21907263
FN1 (Fibronectin): listed by Baccin 2019 (via LIANA), CellChatDB (via LIANA), CellChatDB v2, CellPhoneDB (via LIANA), LIANA consensus, OmniPath ligrecextra; FN1 signalling; ecm-receptor; KEGG: hsa04512; PMID 11839764, 33731188
MDK (Midkine): listed by CellChatDB (via LIANA), CellChatDB v2, Cellinker (via LIANA), LIANA consensus; MK signalling; secreted signaling; PMID 28356350
VCAM1 (Vascular cell adhesion protein 1): listed by Baccin 2019 (via LIANA), ICELLNET (via LIANA), LIANA consensus
CD14 (Monocyte differentiation antigen CD14): listed by Baccin 2019 (via LIANA), ICELLNET v2; Cell adhesion; PMID 17274987
JAM2 (Junctional adhesion molecule B): listed by Baccin 2019 (via LIANA), LIANA consensus
ADAM28 (Disintegrin and metalloproteinase domain-containing protein 28): listed by ICELLNET v2; ECM interaction; PMID 11724793
CSPG4 (Chondroitin sulfate proteoglycan 4): listed by ICELLNET v2; Cell adhesion; PMID 10587647
CX3CL1 (Fractalkine): listed by Baccin 2019 (via LIANA)
ICAM4 (Intercellular adhesion molecule 4): listed by Baccin 2019 (via LIANA)
MIA (Melanoma-derived growth regulatory protein): listed by LIANA consensus

Receptor: ITGA4+ITGB1